Organism: Latilactobacillus sakei subsp. sakei (strain 23K) (Lactobacillus sakei subsp. sakei)

Member: Beta-ketoacyl-[acyl-carrier-protein] synthase III, gene fabH (LCA_0813), UniProt Q38XG4, EC 2.3.1.180
  malonyl-[ACP] + acetyl-CoA + H(+) = 3-oxobutanoyl-[ACP] + CO2 + CoA [RHEA:12080]
  Location: Cytoplasm
  Function: Catalyzes the condensation reaction of fatty acid synthesis by the addition to an acyl acceptor of two carbons from malonyl-ACP. Catalyzes the first condensation reaction which initiates fatty acid synthesis and may therefore play a role in governing the total rate of fatty acid production. Possesses both acetoacetyl-ACP synthase and acetyl transacylase activities. Its substrate specificity determines the biosynthesis of branched-chain and/or straight-chain of fatty acids.
  Evidence for the pathway: by sequence model

Pathway: fatty acid biosynthesis (lipid metabolism) in Latilactobacillus sakei subsp. sakei (strain 23K) (Lactobacillus sakei subsp. sakei).
